MNXR154799: Transport of AspHisPro, Extracellular

Reaction: PMF [side 1] + Aspartyl-Histidyl-Proline [side 1] = PMF [side 2] + Aspartyl-Histidyl-Proline [side 2]
Mass and charge balanced. Transport between compartments.

The same reaction in each source database:
- BiGG ASPHISPROt (Transport of AspHisPro, Extracellular): H+ [cytosol] + Aspartyl-Histidyl-Proline [cytosol] = H+ [extracellular] + Aspartyl-Histidyl-Proline [extracellular]
- VMH ASPHISPROt: h [extracellular] + Aspartyl-Histidyl-Proline [extracellular] => h [cytosol] + Aspartyl-Histidyl-Proline [cytosol]
